Curated chemical-gene interactions, Comparative Toxicogenomics Database
Organism: Rattus norvegicus

The compound results in decreased activity of protein:
- Gsta2, Gsta3, Gstm1, Gstm2, Gstp1 (PMID 8620581)

The compound results in increased phosphorylation of protein:
- Mapk1, Mapk3 (PMID 22230296)

The compound results in increased activity of protein:
- Esr1 (PMID 18028983)

The compound results in increased secretion of protein:
- Prl (PMID 19479013)

Interactions in context:
- 4,4,',4'',4'''-(carbonylbis(imino-5,1,3-benzenetriylbis(carbonylimino)))tetrakis(benzene-1,3-disulfonate) inhibits the reaction [the compound results in increased phosphorylation of MAPK1 protein] (PMID 22230296)
- the compound affects the reaction [Estradiol affects the phosphorylation of MAPK1 protein] (PMID 20870566)
- the compound affects the reaction [Estriol affects the phosphorylation of MAPK1 protein] (PMID 20870566)
- the compound affects the reaction [Estrone affects the phosphorylation of MAPK1 protein] (PMID 20870566)
- Fulvestrant inhibits the reaction [the compound results in increased phosphorylation of MAPK1 protein] (PMID 22230296)
- NF023 inhibits the reaction [the compound results in increased phosphorylation of MAPK1 protein] (PMID 22230296)
- Nystatin inhibits the reaction [the compound results in increased phosphorylation of MAPK1 protein] (PMID 22230296)
- Pertussis Toxin inhibits the reaction [the compound results in increased phosphorylation of MAPK1 protein] (PMID 22230296)
- 4,4,',4'',4'''-(carbonylbis(imino-5,1,3-benzenetriylbis(carbonylimino)))tetrakis(benzene-1,3-disulfonate) inhibits the reaction [the compound results in increased phosphorylation of MAPK3 protein] (PMID 22230296)
- the compound affects the reaction [Estradiol affects the phosphorylation of MAPK3 protein] (PMID 20870566)
- the compound affects the reaction [Estriol affects the phosphorylation of MAPK3 protein] (PMID 20870566)
- the compound affects the reaction [Estrone affects the phosphorylation of MAPK3 protein] (PMID 20870566)
- Fulvestrant inhibits the reaction [the compound results in increased phosphorylation of MAPK3 protein] (PMID 22230296)
- NF023 inhibits the reaction [the compound results in increased phosphorylation of MAPK3 protein] (PMID 22230296)
- Nystatin inhibits the reaction [the compound results in increased phosphorylation of MAPK3 protein] (PMID 22230296)
- Pertussis Toxin inhibits the reaction [the compound results in increased phosphorylation of MAPK3 protein] (PMID 22230296)

Compound: 4-propylphenol (MeSH C099327)
